# 1,5-anhydro-D-fructose hydro-lyase (microthecin-forming)
KEGG reaction R09696

[Equation]
1,5-Anhydro-D-fructose <=> 2-Hydroxy-2-(hydroxymethyl)-2H-pyran-3(6H)-one + H2O

[Compounds]
- H2O (C00001, H2O)
- 1,5-Anhydro-D-fructose (C06485, C6H10O5)
- 2-Hydroxy-2-(hydroxymethyl)-2H-pyran-3(6H)-one (C19821, C6H8O4)

[Substrate-product pairs]
- 1,5-Anhydro-D-fructose / 2-Hydroxy-2-(hydroxymethyl)-2H-pyran-3(6H)-one (RC02608)

[Enzymes]
- aldos-2-ulose dehydratase (EC 4.2.1.110)

[Comment]
- two-step reaction (see R09694+R09695)

[Cross-references]
- RHEA: 12103
